A molecular map in Homo sapiens.

Steps:
- CXCL1 gene [hepatocyte nucleus] => CXCL1 mRNA [Hepatocyte] (transcription; catalysed by IL17R (IL17RA) [Hepatocyte]; PMID 37774007)
- CXCL1 mRNA [Hepatocyte] => CXCL1 [Hepatocyte] (translation; PMID 37774007)
- CXCL1 [Hepatocyte] => CXCL1 (transport; PMID 37774007)
- stellate cell activation [hepatic stellate cell] activates Retinoic acid early inducible 1 (RAET1E:RAET1G:RAET1L) {Family} [hepatic stellate cell] (PMID 16472598)
- Retinoic acid early inducible 1 (RAET1E:RAET1G:RAET1L) {Family} [hepatic stellate cell] activates KLRK1 [NK cell] (PMID 16472598)
- KLRK1 [NK cell] activates IFNG [NK cell] (PMID 16472598)
- KLRK1 [NK cell] and nk cell response [NK cell] catalyses nk cell activation [NK cell] (PMID 16472598)
- IFNG [NK cell] => IFNG (transport; PMID 16472598)
- nk cell activation [NK cell] activates TNFSF10 [NK cell] (PMID 16472598)
- TNFSF10 [NK cell] activates Death Receptors (TNFRSF10A:TNFRSF10B) {Family} [hepatic stellate cell] (PMID 30631325)
- Death Receptors (TNFRSF10A:TNFRSF10B) {Family} [hepatic stellate cell] activates Caspases (CASP3:CASP6:CASP7) {Family} [hepatic stellate cell] (PMID 30631325)
- Caspases (CASP3:CASP6:CASP7) {Family} [hepatic stellate cell] activates apoptotic process [stellate cell nucleus] (PMID 30631325)
- CXCL2 gene [hepatocyte nucleus] => CXCL2 mRNA [Hepatocyte] (transcription; catalysed by IL17R (IL17RA) [Hepatocyte]; PMID 37774007)
- CXCL2 mRNA [Hepatocyte] => CXCL2 [Hepatocyte] (translation; PMID 37774007)
- CXCL2 [Hepatocyte] => CXCL2 (transport; PMID 37774007)
- CCL2 gene [hepatocyte nucleus] => CCL2 mRNA [Hepatocyte] (transcription; catalysed by IL17R (IL17RA) [Hepatocyte]; PMID 37774007)
- CCL2 mRNA [Hepatocyte] => CCL2 [Hepatocyte] (translation; PMID 37774007)
- CCL2 [Hepatocyte] => CCL2 (transport; PMID 37774007)
- NKG2D Ligands (MICA:MICB) {family} [Hepatocyte] activates KLRK1 [γδ T cell]
- KLRK1 [γδ T cell] activates γδ T cell Response [γδ T cell] (PMID 37774007)
- IL17A [γδ T cell] => IL17A (transport; catalysed by γδ T cell Response [γδ T cell]; PMID 37774007)
- IL17A activates IL17R (IL17RA) [Hepatocyte] (PMID 37774007)

Genes: MICA, MICB, RAET1E, RAET1G, RAET1L, TNFRSF10A, TNFRSF10B, CASP3, CASP6, CASP7, IL17RA, KLRK1, IL17A, IFNG, TNFSF10, CXCL1, CXCL2, CCL2

Outcomes and processes: nk cell activation, stellate cell activation, apoptotic process, γδ T cell Response, nk cell response

Map: Immune Cascade
Rostock disease maps (immune cells, liver, lysosome).